Selenocompound metabolism (KEGG pathway)

26 reactions in ModelSEED biochemistry, ordered through shared intermediates.

1. Phosphate + AMP + 2 H+ + Selenophosphate => H2O + ATP + Selenide
  ATP:selenide, water phosphotransferase, rxn02569; EC 2.7.9.3
2. S-Adenosyl-L-methionine + Selenide <=> S-Adenosyl-homocysteine + Methaneselenol
  S-adenosyl-L-methionine:hydrogen-selenide Se-methyltransferase, rxn16212; EC 2.1.1.-
3. NH3 + 2-Oxobutyrate + Methaneselenol => H2O + Selenomethionine
  Selenomethionine methanethiol-lyase (deaminating), rxn03263; EC 4.4.1.1, 4.4.1.11
4. S-Adenosyl-L-methionine + Selenomethionine <=> S-Adenosyl-homocysteine + Se-Methylselenomethionine
  S-Adenosyl-L-methionine:L-methionine S-methyltransferase, rxn03265; EC 2.1.1.12
5. Selenocysteine + O-Succinylhomoserine <=> Succinate + H+ + Selenocystathionine
  O4-succinyl-L-homoserine:L-selenocysteine Se-(3-amino-3-carboxypropyl)transferase, rxn03383; EC 2.5.1.48
6. H2O + Selenocystathionine <=> NH3 + Pyruvate + Selenohomocysteine
  Selenocystathionine L-homocysteine-lyase (deaminating), rxn03379; EC 4.4.1.8
7. 5-Methyltetrahydropteroyltri-L-glutamate + Selenohomocysteine => Tetrahydropteroyltri-L-glutamate + Selenomethionine
  5-methyltetrahydropteroyltri-L-glutamate:L-selenohomocysteine Se-methyltransferase, rxn16206; EC 2.1.1.13, 2.1.1.14
8. ATP + 2 H+ + Selenomethionine + tRNA(Met) <=> PPi + AMP + Selenomethionyl-tRNA(Met)
  Selenomethionine:tRNAMet ligase (AMP-forming), rxn06781; EC 6.1.1.10
9. Selenocysteine + O-Phosphorylhomoserine <=> Phosphate + Selenocystathionine
  O-phosphorylhomoserine:selenocysteine Se-(3-amino-3-carboxypropyl)transferase, rxn06820; EC 2.5.1.48
10. Selenophosphate + L-Seryl-tRNA(Sec) <=> Phosphate + L-Selenocysteinyl-tRNA(Sec)
  selenophosphate:L-seryl-tRNASec selenium transferase, rxn09244; EC 2.9.1.1
11. 3 NADPH + 4 H+ + Selenite => 3 H2O + 3 NADP + Selenide
  Hydrogen selenide:NADP+ oxidoreductase, rxn11571; EC 1.8.1.-, 1.8.1.9; dG'0 -143.1 +/- 1.8 kcal/mol (dGPredictor)
12. S-Adenosyl-L-methionine + Selenocysteine <=> S-Adenosyl-homocysteine + H+ + Se-Methylselenocysteine
  S-Adenosyl-L-methionine:thiol S-methyltransferase, rxn11633; EC 2.1.1.-, 2.1.1.280, 2.1.1.9
13. H2O + Se-Methylselenocysteine <=> NH3 + Pyruvate + Methaneselenol
  Se-methyl-L-selenocysteine methaneselenol-lyase (deaminating; pyruvate-forming), rxn16207; EC 4.4.1.16
14. S-Adenosyl-L-methionine + Methaneselenol <=> S-Adenosyl-homocysteine + H+ + Dimethyl selenide
  S-adenosyl-L-methionine:methaneselenol Se-methyltransferase, rxn16210; EC 2.1.1.-
15. S-Adenosyl-L-methionine + Dimethyl selenide <=> S-Adenosyl-homocysteine + Trimethylselenonium
  S-adenosyl-L-methionine:dimethyl-selenide Se-methyltransferase, rxn16211; EC 2.1.1.96
16. ATP + L-Seryl-tRNA(Sec) <=> ADP + H+ + O-Phosphoseryl-tRNA(Sec)
  L-seryl-tRNA(Sec) kinase, rxn11751; EC 2.7.1.164
17. H+ + Selenophosphate + O-Phosphoseryl-tRNA(Sec) <=> PPi + L-Selenocysteinyl-tRNA(Sec)
  selenophosphate:O-phospho-L-seryl-tRNA(Sec) selenium transferase, rxn11752; EC 2.9.1.-, 2.9.1.2
18. O-Phospho-L-homoserine + Selenocysteine <=> Phosphate + Selenocystathionine
  O-phosphorylhomoserine:selenocysteine Se-(3-amino-3-carboxypropyl)transferase, rxn15500; EC 2.5.1.-, 2.5.1.48
19. 4 GSH + 2 H+ + Selenite => 3 H2O + Oxidized glutathione + Selenodiglutathione
  R09367, rxn16208
20. GSH + Selenodiglutathione <=> Oxidized glutathione + Glutathioselenol
  R09368, rxn16209
21. 2 NADPH + 3 H+ + Methylselenic acid => 2 H2O + 2 NADP + Methaneselenol
  methaneselenol:NADP+ oxidoreductase, rxn16213; EC 1.8.1.9
22. ATP + H+ + Selenate <=> PPi + Adenylylselenate
  ATP:selenate adenylyltransferase, rxn03373; EC 2.7.7.4
23. Selenocysteine + AH2 <=> L-Alanine + Selenide + A
  L-selenocysteine selenide-lyase (L-alanine-forming), rxn06421; EC 4.4.1.16
24. H2O + Selenite + A <=> Selenate + AH2
  selenite:reduced acceptor oxidoreductase, rxn07210; EC 1.97.1.9
25. 4-methylthio 2-oxobutyrate + Se-Methylselenocysteine <=> L-Methionine + Methylselenopyruvate
  L-methionine:methylselenopyruvate aminotransferase, rxn16214; EC 2.6.1.-
26. H2O + Selenophosphate + O-Phosphoseryl-tRNA(Sec) <=> 2 Phosphate + L-Selenocysteinyl-tRNA(Sec)
  selenophosphate:O-phospho-L-seryl-tRNA(Sec) selenium transferase, rxn39888